Thyroxine
Oryzias latipes, Comparative Toxicogenomics Database, MeSH D013974

Thyroxine results in increased expression of mRNA:
- THRA, THRB (PMID 23112079)
